Pathway figure: Gene Expression of the D-Series Resolvin Pathway Predicts Activation of Anti-Tumor Immunity and Clinical Outcomes in Head and Neck Cancer
Paper: Gene Expression of the D-Series Resolvin Pathway Predicts Activation of Anti-Tumor Immunity and Clinical Outcomes in Head and Neck Cancer. Domenico Mattoscio, et al. Int J Mol Sci. 2022 Jun;23(12):6473. PMC9223893, F1
Automatic matches of the figure's words to Homo sapiens gene names (unchecked): PTGR1, GPR32, FPR2, GPR18

Caption: Schematics of Rv biosynthesis, score and experimental design. (A) Lipid precursor, biosynthetic and inactivating enzymes and receptors involved in D-series Rv pathway. The chemical structure refers to RvD1. The illustration was created with SERVIER Medical Art templates (smart.servier.com). (B) Equation for the calculation of the resolvin score. (C) Diagram of the experimental strategy and analyses.
